Pathway figure: Multifaceted Role of PARP in DNA Damage Repair Pathways
Paper: Enhancing PARP inhibitor efficacy in ovarian cancer: targeting the PI3K/AKT/mTOR pathway. Yixuan Wang, et al. J Ovarian Res. 2026;19(NA). PMC12903312, F2
Text mining of the figure suggests these Homo sapiens genes: SSB, XRCC1, ERCC1

Caption: Multifaceted Role of PARP in DNA Damage Repair Pathways. This schematic illustrates the central role of PARP, particularly PARP-1, in sensing and repairing DNA damage. (1) Upon SSBs, PARP-1 is recruited to the damage site, where it catalyzes PARylation using NAD⁺, facilitating the recruitment of repair proteins such as XRCC1, DNA ligase III, and polymerase β to complete BER. (2) Inhibition of PARP leads to the persistence of SSBs, which collapse into DSBs during replication. Cells proficient in HR can survive by repairing these DSBs, while HR-deficient cells accumulate genomic instability, leading to cell death. (3) PARP also participates in MMEJ, a backup DSB repair pathway. Upon DSBs, PARP facilitates end resection and annealing, followed by flap cleavage (via XPF/ERCC1), and final gap filling and ligation (by XRCC1, DNA ligase, and POLQ). Collectively, these processes underscore PARP's essential role in preserving genomic stability and its therapeutic relevance in targeting HR-deficient cancers
